Curated chemical-gene interactions, Comparative Toxicogenomics Database
Organism: Mus musculus

The compound results in increased expression of protein:
- Dct, Mitf, Tyrp1 (PMID 26524968)

The compound results in decreased phosphorylation of protein:
- Akt1 (PMID 26524968)

The compound results in decreased activity of protein:
- Trpm3 (PMID 25361167)

Interactions in context:
- the compound results in decreased phosphorylation of and results in increased activity of GSK3B protein (PMID 26524968)
- the compound results in decreased phosphorylation of and results in decreased activity of MAPK1 protein (PMID 26524968)
- the compound results in decreased phosphorylation of and results in decreased activity of MAPK3 protein (PMID 26524968)
- the compound results in decreased phosphorylation of and results in increased activity of MITF protein (PMID 26524968)
- N-(2-(4-bromocinnamylamino)ethyl)-5-isoquinolinesulfonamide inhibits the reaction [the compound results in increased expression of MITF protein] (PMID 26524968)
- the compound results in increased expression of and results in increased activity of TYR protein (PMID 26524968)

Effects on cell and tissue processes:
- the compound inhibits the reaction [pregnenolone sulfate results in increased behavioral response to chemical pain] (PMID 25361167)
- the compound results in decreased calcium channel activity, in Kidney, Epithelial Cells, Cell Line (PMID 30883612)
- the compound affects detection of temperature stimulus involved in sensory perception of pain (PMID 25361167)
- the compound results in increased negative regulation of cell population proliferation, in Cell Line, Tumor (PMID 26524968)
- the compound results in increased negative regulation of ERK1 and ERK2 cascade, in Cell Line, Tumor (PMID 26524968)
- [[[[the compound results in increased negative regulation of ERK1 and ERK2 cascade] which results in increased activity of MITF protein] which results in increased expression of DCT protein] which results in increased positive regulation of melanin biosynthetic process] which results in increased abundance of Melanins, in Cell Line, Tumor (PMID 26524968)
- [[[[the compound results in increased negative regulation of ERK1 and ERK2 cascade] which results in increased activity of MITF protein] which results in increased expression of TYRP1 protein] which results in increased positive regulation of melanin biosynthetic process] which results in increased abundance of Melanins, in Cell Line, Tumor (PMID 26524968)
- [[[[the compound results in increased negative regulation of ERK1 and ERK2 cascade] which results in increased activity of MITF protein] which results in increased expression of TYR protein] which results in increased positive regulation of melanin biosynthetic process] which results in increased abundance of Melanins, in Cell Line, Tumor (PMID 26524968)
- the compound results in increased positive regulation of melanin biosynthetic process, in Cell Line, Tumor (PMID 26524968)
- [the compound results in increased positive regulation of melanin biosynthetic process] which results in increased abundance of Melanins, in Cell Line, Tumor (PMID 26524968)
- the compound inhibits the reaction [[Lipopolysaccharides results in increased prostaglandin production involved in inflammatory response] which results in increased abundance of Dinoprostone], in RAW 264.7 Cells (PMID 23535395)

Compound: isosakuranetin (MeSH C538973)
